MNXR120937: reaction in the MetaNetX namespace

Reaction: diphosphate + (31R)-8-ethyl-12-methylbacteriochlorophyll e = (2E,6E)-farnesyl diphosphate + (31R)-8-ethyl-71-12-methylbacteriochlorophyllide c
Not balanced or not checked.
Compounds:
- diphosphate (MNXM11; chebi:33019), HO7P2, charge -3, SMILES [H]OP(=O)([O-])OP(=O)([O-])[O-]
- (31R)-8-ethyl-12-methylbacteriochlorophyll e (MNXM165291; metacycM:CPD-18871), C49H57MgN4O5, charge -1, SMILES CCC1=C(C=O)C2=CC3=C([C@@H](C)O)C(C)=C4C(C)=C5[C@@H](C)[C@H](CCC(=O)OC/C=C(\C)CC/C=C(\C)CCC=C(C)C)C6=N5~[Mg]5(N7C(=CC1=N2~5)C(C)=C1C(=O)[CH-]C6=C17)N34
- (2E,6E)-farnesyl diphosphate (MNXM1363833; chebi:175763), C15H25O7P2, charge -3, SMILES CC(C)=CCC/C(C)=C/CC/C(C)=C/COP(=O)([O-])OP(=O)([O-])[O-]
- (31R)-8-ethyl-71-12-methylbacteriochlorophyllide c (MNXM163624; metacycM:CPD-18875), C34H34MgN4O5, charge -2, SMILES CCC1=C(CO)C2=CC3=C([C@@H](C)O)C(C)=C4C(C)=C5[C@@H](C)[C@H](CCC(=O)[O-])C6=N5~[Mg]5(N7C(=CC1=N2~5)C(C)=C1C(=O)[CH-]C6=C17)N34
EC numbers: 2.5.1.bl

The same reaction in each source database:
- MetaCyc RXN-17465: (31R)-8-ethyl-12-methylbacteriochlorophyllide e + (2E,6E)-farnesyl diphosphate + H+ => (31R)-8-ethyl-12-methylbacteriochlorophyll e + diphosphate
